EC 1.14.14.192: taxoid 1beta-hydroxylase

Reaction catalysed:
- 10-deacetyl-1-deoxybaccatin III + reduced [NADPH--hemoprotein reductase] + O2 = 10-deacetylbaccatin III + oxidized [NADPH--hemoprotein reductase] + H2O + H(+)
Other names: CYP725 A23-1; taxane 1beta-hydroxylase
Comments:
- A cytochrome P450 (heme thiolate) enzyme involved in paclitaxel (taxol) biosynthesis. Isolated from the plant Taxus baccata (English yew).
Class: Oxidoreductases (EC 1.-.-.-) > Acting on paired donors, with incorporation or reduction of molecular oxygen. The oxygen incorporated need not be derived from O2 (EC 1.14.-.-) > With reduced flavin or flavoprotein as one donor, and incorporation of one atom of oxygen (EC 1.14.14.-)
Rhea reactions: 10-deacetyl-1-deoxybaccatin III + reduced [NADPH--hemoprotein reductase] + O2 = 10-deacetylbaccatin III + oxidized [NADPH--hemoprotein reductase] + H2O + H(+) (RHEA:62280)
Cofactors recorded on its proteins: heme (1)
Pathways recorded on its proteins:
- Alkaloid biosynthesis; taxol biosynthesis (1)

Swiss-Prot proteins (1 in 1 organisms):
- Taxus chinensis (Chinese yew) (Taxus wallichiana var. chinensis): T1bOH (A0A291FB18)
